Etfa (MGI:MGI:106092)
Organism: Mus musculus
Type: Gene Ontology causal activity model

Annotated activities:
- Etfa has electron transfer activity [author statement supported by traceable reference: PMID 8617498]
- Etfa has protein binding; input Ngb [physical interaction: PMID 22079573]
Other statements:
- Etfa (located in mitochondrion (part of brain)) [high throughput direct assay: PMID 14651853]
- Etfa (located in mitochondrion (part of heart)) [high throughput direct assay: PMID 14651853]
- Etfa (located in mitochondrion (part of liver)) [high throughput direct assay: PMID 14651853]
- Etfa (located in mitochondrion (part of metanephros)) [high throughput direct assay: PMID 14651853]
- Etfa (located in mitochondrion) [high throughput direct assay: PMID 18614015]
- Etfa (part of mitochondrial electron transfer flavoprotein complex) [author statement supported by traceable reference: PMID 8617498]